Regulated entity: UBE2V1
Type: protein
Organism: Homo sapiens
Identifier: Q13404
Protein name: Ubiquitin-conjugating enzyme E2 variant 1

Curated causal relations that act on it:
- UBE2N (Ubiquitin-conjugating enzyme E2 N) up-regulates the activity of UBE2V1 by binding.
  Evidence (PMID 20551964; Homo sapiens): Ubc13, the partner of rnf8 and rnf168, usually cooperates with an e2-like protein, uev1 (also known as ube2v1) or mms2 (also known as ube2v2), for the synthesis of lys63-linked polyubiquitin chains.
- Ub:E1 (UBA1 substrate) (complex: UBA1, Ubiquitin) up-regulates the activity of UBE2V1 by ubiquitination.
  Evidence (PMID 34199813; Homo sapiens): The ubiquitination process is mediated sequentially by three classes of enzymes consisting of a Ub-activating enzyme E1, a Ub-conjugating enzyme E2, and a Ub ligase E3. Ub is first activated by E1 in an adenosine 5′-triphosphate (ATP)-dependent manner t
- Ub:E1 (UBA6 substrate) (complex: UBA6, Ubiquitin) up-regulates the activity of UBE2V1 by ubiquitination.
  Evidence (PMID 34199813; Homo sapiens): The ubiquitination process is mediated sequentially by three classes of enzymes consisting of a Ub-activating enzyme E1, a Ub-conjugating enzyme E2, and a Ub ligase E3. Ub is first activated by E1 in an adenosine 5′-triphosphate (ATP)-dependent manner t